Type: protein
Organism: Homo sapiens

Targets:
1. [this protein] is a component of COP9 signalosome variant 1 (complex). PMID 18850735
2. [this protein] is a component of COP9 signalosome variant 2 (complex). PMID 18850735

Regulator: COPS4
Identifier: Q9BT78
Protein name: COP9 signalosome complex subunit 4